Mitochondrial-processing peptidase subunit alpha (gene PMPCA, UniProt Q10713, HMDBP02210, locus 9q34.3); also called Alpha-MPP, P-55

Organism: Homo sapiens
Location: Mitochondrion matrix
General function: Involved in catalytic activity
Specific function: Cleaves presequences (transit peptides) from mitochondrial protein precursors
Domains: Peptidase_M16 (PF00675), Peptidase_M16_C (PF05193)

Associated metabolites
Zinc

Gene Ontology
Function: endopeptidase activity; metalloendopeptidase activity; peptidase activity, acting on l-amino acid peptides; peptidase activity; cation binding; metal ion binding; binding; catalytic activity; hydrolase activity; ion binding; transition metal ion binding; zinc ion binding
Process: metabolic process; macromolecule metabolic process; protein metabolic process; proteolysis

References
PMID 15489334, PMID 19608861, PMID 8590280, PMID 7788527, PMID 11840567